AGGF1P2 (Homo sapiens): relations recorded in Comparative Toxicogenomics Database

AGGF1P2 is affected by S-(1,2-dichlorovinyl)-L-cysteine [PMID 35811015]; lipopolysaccharide [PMID 35811015]; sodium arsenite [PMID 34032870].